BioModels BIOMD0000000115: Somogyi1990_CaOscillations_SingleCaSpike

Organism: Rattus
Publication: PMID 1904060
Annotated as: GO:0051924, GO:0009755, GO:0019722

Another model from Hormone induced Calcium Oscillations in Liver Cells Can Be Explained by a Simply One Pool Model. Anatomy of a single Ca2+ spike. Figure4A has been simulated by COPASI4.0.20(development). However, the simulated figure is slightly different from the paper, single spike of Ca2+ is around "6" time arbitrary units instead "9" time arbitrary units displayed in the paper.

Compartments: Cytosol (size 1) GO:0005829; Endoplasmic Reticulum (size 1) GO:0005783; Extracellular (size 1) GO:0005576

Species
- Ca_ER [Endoplasmic Reticulum]: symbol x; initial 1; CHEBI:29108; KEGG C00076
- Ca_Cyt [Cytosol]: symbol y; initial 1; CHEBI:29108; KEGG C00076

Reactions
1. Ca flux into the cell: (nothing) => Ca_Cyt [Cytosol]
   rate = gamma * Cytosol
   GO:0006816, GO:0007204
2. Ca translocation from ER to Cytosol: Ca_ER [Endoplasmic Reticulum] => Ca_Cyt [Cytosol]
   rate = Cytosol * k * (x - y)
   GO:0032471, GO:0007204, GO:0006816
3. Ca transport from Cytosol to ER: Ca_Cyt [Cytosol] => Ca_ER [Endoplasmic Reticulum]
   rate = k1 * y * ER
   GO:0032470, GO:0006816, GO:0051481
4. InsP3 channel: Ca_ER [Endoplasmic Reticulum] => Ca_Cyt [Cytosol]
   rate = alpha * fy * (x - y) * Cytosol
   GO:0006816, GO:0051482, GO:0005220
5. Ca pumped ouside the cell: Ca_Cyt [Cytosol] => (nothing)
   rate = beta * y * Extracellular
   GO:0051481, GO:0006816, GO:0005388

Rules and equations
- fy = y^n / (a^n + y^n)

Parameters
k = 0.01; alpha = 10; n = 4; a = 1.4; k1 = 2; beta = 1; gamma = 1